Multidrug resistance protein MdtN (mdtN, b4082, UniProt P32716)

Organism: Escherichia coli K-12 MG1655
General function: sulfathiazole transport
Specific function: Could be involved in resistance to puromycin, acriflavine and tetraphenylarsonium chloride.

Gene Ontology
Function: drug transmembrane transport; integral component of membrane; plasma membrane; response to antibiotic; sulfathiazole transmembrane transport; sulfathiazole transmembrane transporter activity; sulfathiazole transport